GNS
Type: protein
Organism: Homo sapiens
Identifier: P15586
Protein name: N-acetylglucosamine-6-sulfatase

Curated causal relations that act on it:
1. TFEB (Transcription factor EB) increases the expression of GNS by transcriptional regulation (indirect).
  Evidence (PMID 19556463; Figure 1): Under aberrant lysosomal storage conditions, TFEB translocated from the cytoplasm to the nucleus, resulting in the activation of its target genes. Expression analysis of lysosomal genes after TFEB overexpression and silencing. Blue bars show the fold change of the mRNA levels of lysosomal genes in TFEB- versus pcDNA3-transfected cells.
  Evidence (PMID 32978159): Up-regulated proteins belonged to classes related to protein catabolism, including lysosomal and autophagic proteins (ATP6V1H, CAT, CTSB, CTSC, CTSL, CTSZ, LANCL2, GNS, and PLIN2), endosome/multivesicular body proteins (AP1G1, CHMP1B, CHMP2B, EEA1, RAB7A, and VPS35), Golgi proteins (COPB1 and GALNT5), and the proteasome (PSMA1-5, PSMB2-6, PSMC2-5, PSMD2, PMSD11, and PMSD14)